tight junction
Organism: Homo sapiens
Source: LOCATE, location

Members (24):
1. AMOT, ARHGAP17, CLDN1, CLDN10, CLDN11, CLDN14, CLDN15, CLDN16, CLDN2, CLDN3, CLDN5, CLDN6, CLDN9, FIS1, ILK, JAM2, MTDH, PALS1, PARD3B, PARD6A, PTPRS, SYNPO, VAPA, WNK4